DEAD-box RNA helicases with special reference to p68: Unwinding their biology, versatility, and therapeutic opportunity in cancer
DEAD-box RNA helicases with special reference to p68: Unwinding their biology, versatility, and therapeutic opportunity in cancer. Shaheda Tabassum, et al. Genes Dis. 2023 Jul;10(4):1220-1241. PMC10310985, F4

p68: a crucial switch for the major signaling pathways and crosstalks. In the signaling crosstalk between the four major pathways namely EGFR pathway, Wnt pathway, NF-κB pathway and Notch pathway, p68 plays a crucial role as a connecting link between these pathways and helping in the switch from one pathway to another. Due to this, the downstream target genes get activated and thereafter mediate the progression of cancer through their physiological functions. This highlights the effective role played by p68 in being the unique common player that helps in regulating the factors like p38 MAP kinase, Stat3, Akt, β-catenin and MAML1 involved in the major signaling axis.

Possible Homo sapiens genes, matched automatically to the figure's text: EGFR, GRB2, PDK1, MTOR, PTEN, STAT3, ELK1, TRAF2, APC
